ScrR regulon
Pseudomonas syringae pv. tomato str. DC3000, RegPrecise 3

Biological process: Sucrose utilization
Effector: Sucrose
Regulator family: LacI
Regulator locus tag: PSPTO0884
Regulog: ScrR - Pseudomonadaceae
Regulator type: Transcription factor
Regulation mode: repressor
Size: 7 genes in 2 operons
Method: comparative genomics reconstruction; positions are relative to the first gene's start codon

Regulated operons:
- scrY. Site: AAAAGTTAACGTTAACATCG at -96 (score 6.4). Genes: scrY (PSPTO0890): Sucrose-specific outer membrane porin.
- aglE-aglF-aglG-aglK-cscA-scrR. Site: CGATGTTAACGTTAACTTTT at -46 (score 6.4). Genes: aglE (PSPTO0889): Alpha-glucoside ABC transporter periplasmic sugar-binding protein; aglF (PSPTO0888): Alpha-glucoside ABC transporter permease protein; aglG (PSPTO0887): Alpha-glucoside ABC transporter permease protein; aglK (PSPTO0886): Alpha-glucoside ABC transporter ATP-binding protein; cscA (PSPTO0885): Sucrose-6-phosphate hydrolase (EC 3.2.1.26); scrR (PSPTO0884): Sucrose utilization transcriptional regulator, LacI family.
